SLAMF6 (Homo sapiens): relations recorded in Comparative Toxicogenomics Database
Gene-to-gene relations here were derived automatically, often by joining two papers through a shared chemical. They need not mean that one gene acts on the other.

SLAMF6 is affected by CGP 52608 [PMID 28238834]; S-(1,2-dichlorovinyl)-L-cysteine [PMID 35811015]; all-trans-retinoic acid [PMID 33167477]; aripiprazole [PMID 31476115]; benzo[a]pyrene [PMID 27901495]; cisplatin [PMID 27594783]; lipopolysaccharide [PMID 35811015]; nickel atom [PMID 23195993, 25583101]; ozone [PMID 31476115]; sulforaphane [PMID 26833863].
SLAMF6 is in a complex with RORA.